Automatic matches of the figure's words to Homo sapiens gene names (unchecked): NES, AN, GPT

Paper: PMC9231053
Pathway figure: Estimation of Carbon Metabolism in Saccharomyces cerevisiae Acclimatized to Glycerol Assimilation with Quantitative PCR
